Application of the screened knockdown gene targets for the increased production of phenylpropanoids
Repurposing type III polyketide synthase as a malonyl-CoA biosensor for metabolic engineering in bacteria. Dongsoo Yang, et al. Proc Natl Acad Sci U S A. 2018 Oct 2;115(40):9835-9844. PMC6176597, F5

Application of the screened knockdown gene targets for the increased production of phenylpropanoids. (A) Effects of introducing each of the 14 synthetic sRNAs to the initial resveratrol producer (BTY5 harboring pTY13-HisTAL and pTacCDF-VvSTS-At4CL1m) on resveratrol production. The gene names written along the x axis represent the knockdown gene targets. CT, control (without sRNA), is noted as the gray bar. Six knockdown gene targets displayed as deeper red bars are selected for further experiments according to the set threshold (2.5-fold increase in titer compared with the control strain without sRNA). **P < 0.01, ***P < 0.001, determined by two-tailed Student’s t test. (B) The naringenin biosynthetic pathway from glycerol. A red X indicates that the corresponding gene was knocked out. A blue X (along with gene written in bold letters surrounded by yellow box) indicates that the corresponding gene was knocked down. Gray dotted lines indicate omitted pathways. Thick black arrows along with genes written in bold letters denote overexpressed metabolic fluxes. Red dotted lines (along with − signs in circles) indicate transcriptional repression. Black dotted lines (along with + signs in circles) indicate transcriptional activation. The upper box describes the introduced plasmids. The genetic construct shown at the lower left is on the chromosome. bla, β-lactamase gene; CDF, replication origin; ColE1, replication origin; kanR, kanamycin-resistance gene; p15A, replication origin; PBAD, arabinose-inducible promoter; PR, PR promoter; Ptac, tac promoter; Ptrc, trc promoter; rrnB, rrnBT1T2 terminator; spcR, spectinomycin-resistance gene; T1/TE, terminator. Each gene encodes the following: aroA, 3-phosphoshikimate 1-carboxyvinyltransferase; aroC, chorismate synthase; aroG, 3-deoxy-7-phosphoheptulonate synthase; aroL, shikimate kinase; aspC, aspartate aminotransferase; fabA, β-hydroxydecanoyl thioester dehydrase; fadR, negative regulator for fad regulon and positive regulator of fabA; fbr, feedback resistant; tyrA, chorismate mutase/prephenate dehydrogenase; tyrB, aromatic-amino acid transaminase; tyrP, tyrosine-specific transport protein; tyrR, transcriptional regulator of aroF, aroG and tyrA; xapA, xanthosine phosphorylase; xapB, xanthosine transporter; xapR, transcriptional activator of xapAB. (C) Effects of introducing each of the 14 synthetic sRNAs to the initial naringenin producer (BTY5 harboring pTY13-HisTAL and pTrcCDF-At4CL1m-AtCHI-PhCHS) on naringenin production. The gene names written along the x axis represent the knockdown gene targets. CT, control (without sRNA). Three knockdown gene targets displayed as deeper red bars are selected for further experiments according to the set threshold (15% increase in titer compared with the control strain without sRNA). *P < 0.05, determined by two-tailed Student’s t test. (D) Combinatorial double knockdown of the three gene targets selected from C for naringenin production. Control (without sRNA) is noted as the gray bar. The genes corresponding to the filled squares under each bar denote knocked down genes. All error bars, mean ± SD (n = 3). **P < 0.01, determined by two-tailed Student’s t test. Abbreviations: 1,3BPG, 1,3-bisphosphoglycerate; 2PG, 2-phosphoglycerate; 3PG, 3-phosphoglycerate; AcCoA, acetyl-CoA; CHOR, chorismate; COU, p-coumaric acid; CouCoA, p-coumaroyl-CoA; DAHP, 3-deoxy-d-arabinoheptulosonate 7-phosphate; DHA, dihydroxyacetone; DHAP, dihydroxyacetone phosphate; E4P, d-erythrose 4-phosphate; FOR, formate; G3P, glyceraldehyde 3-phosphate; Gly, glycerol; Gly-3P, glycerol 3-phosphate; HPP, 4-hydroxyphenylpyruvate; MalCoA, malonyl-CoA; OAA, oxaloacetate; PEP, phosphoenolpyruvate; PPHN, prephenate; PYR, pyruvate; SHIK, shikimate; TYR, l-tyrosine.

Candidate Homo sapiens genes, from OCR of the figure and alias matching: TYRP1, LIF, TYR, MGLL, PURB, PAEP
